Activation pathway and main function of eIF5A
eIF5A and hypusination-related disorders: literature review and case report of DOHH-related encephalopathy. Álvaro Beltrán-Corbellini, et al. J Neurodev Disord. 2025;17(NA). PMC12395964, F1

Activation pathway and main function of eIF5A. Hypusine synthesis over the Lys50 residue of eIF5A is necessary for its activation and correct function. In a first step, DHPS enzyme transfers the 4-aminoutyl moiety from spermidine to Lys50 in eIF5A, synthesizing deoxyhypusine. In a second step, DOHH enzyme hydroxylates the deoxyhypusine created by DHPS, finishing the synthesis of hypusine and activating eIF5A. Active eIF5A is key for synthesizing bonds between successive proline residues resolving ribosomal stalling during translation in eukaryotic cells. Neurodevelopmental disorders caused by alteration of EIF5A, DHPS and DOHH genes have been proposed to account for the impaired synthesis of specific proteins rich in poly-proline tracts. Crystal structure of eIF5A: PDB 3CPF (Tong et al. [13]). Structure of spermidine: PDB 8A0E, ligand (Wator et al. [14]). Created in https://BioRender.com

Candidate Homo sapiens genes, from OCR of the figure and alias matching: EIF5A, DHPS, DOHH
